A KEGG ortholog group

## Reactions catalysed
  Tryptamine + Reduced acceptor + Oxygen <=> 4-Hydroxytryptamine + Acceptor + H2O (R11912)

## Pathways
  Indole alkaloid biosynthesis (map00901)
  Metabolic pathways (map01100)
  Biosynthesis of secondary metabolites (map01110)

## Modules
  Psilocybin biosynthesis, tryptophan => psilocybin (M00962)

## Functional classification
  Enzymes > 1. Oxidoreductases > 1.14  Acting on paired donors, with incorporation or reduction of molecular oxygen > 1.14.99  Miscellaneous > 1.14.99.59  this ortholog

Name of this ortholog: tryptamine 4-monooxygenase
KEGG ortholog K22434
Symbol: PSIH
EC: 1.14.99.59

## Cross-references
  COG: COG2124

## References
  Fricke J et al. Enzymatic Synthesis of Psilocybin. Angew Chem Int Ed Engl 56:12352-12355 (2017) doi:10.1002/anie.201705489
